EC 1.5.1.3: dihydrofolate reductase (BRENDA) (part 30 of 34)
Reaction: 5,6,7,8-tetrahydrofolate + NADP+ = 7,8-dihydrofolate + NADPH + H+

Crystal structure (continued):
- structure of plasmid-encoded R67 isoform bound to NADP+, at 1.15 A resolution. NADP+ assumes an extended conformation with the nicotinamide ring bound near the center of the active site pore, the ribose and diphospate group extending toward the outer pore. the ribonicotinamide exhibits anti conformation, and the coenzyme displayes symmetrical binding mode with several water-mediated hydrogen bonds; Escherichia coli [Divya 2007]
- structure of ternary complex with NADPH and methotrexate; Escherichia coli, Lacticaseibacillus casei [Kraut 1987, Roth 1983, Bolin 1982]
- structure of ternary complex with NADPH and phenyltriazine; Lacticaseibacillus casei [Kraut 1987]
- structure of ternary complex with NADPH and trimethoprim, model development; Gallus gallus [Kraut 1987]
- structure-based three-dimensional quantitative structure-activity relationship 3D-QSAR approach to predict the biochemical activity for inhibitors of Trypanosoma cruzi dihydrofolate reductase-thymidylate synthase. Crystal structures of complexes of the enzyme with eight different inhibitors of the DHFR activity together with the structure in the substrate-free state have been used to validate and refine docking poses of ligands; Homo sapiens [Schormann 2008]
- structure-based three-dimensional quantitative structureactivity relationship 3D-QSAR approach to predict the biochemical activity for inhibitors of Trypanosoma cruzi dihydrofolate reductase-thymidylate synthase. Crystal structures of complexes of the enzymewith eight different inhibitors of the DHFR activity together with the structure in the substrate-free state have been used to validate and refine docking poses of ligands; Trypanosoma cruzi [Schormann 2008]
- structures of dihydrofolate reductase in complex with antifolates, pyrimethamine, cycloguanil, diaverdine and pemetrexed, and with substrate dihydrofolate. The structures of all complexes are obtained in the closed-conformation state of the enzyme and motion in key regions of the substrate-binding site and different binding modes of the ligands are observed; Mycobacterium tuberculosis [Ribeiro 2019]
- structures of protein crystallized in varying ionic strengths. High ionic strengths (0.75/1.5M) can preferentially stabilize the loop in closed/occluded conformations; Escherichia coli [Babu 2021]
- study on enzyme ternary complex with substrate analogue folates and oxidized NADP+ cofactor using NMR relaxation methods. Conformational exchanges of protein between a ground state with closed conformation of active site loops and an excited state with loops in occluded conformation. Fluctuations include motions of the nicotinamide ring of the cofactor into and out of the active site; Escherichia coli [McElheny 2005]
- ternary complex of isoform R67 with dihydrofolate and NADPH, resolved to 1.26 A. In the catalytic complex, the polar backbone atoms of two symmetry-related I68 residues provide recognition motifs that interact with the carboxamide on the nicotinamide ring, and the N3-O4 amide function on the pteridine ring. This set of interactions orients the aromatic rings of substrate and cofactor in a relative endo geometry in which the reactive centers are held in close proximity. Additionally, a central, hydrogen-bonded network consisting of two pairs of Y69-Q67/Q67-Y69 residues provides a tight interface, which holds the substrates in place in an orientation conductive to hydride transfer; Escherichia coli [Krahn 2007]
- the crystal structure is determined at 2.6 A resolution. The structure is in the apo state, with an open conformation of the active-site gully; Haloferax volcanii [Pieper 1998]
- use of carbon-deuterium bonds as probes of proteins. The stretching absorption frequency of (methyl-d3) methionine carbon-deuterium bonds shows an approximately linear dependence on solvent dielectric. Characterization of the IR absorptions at residues Met16 and Met20, within the catalytically important Met20 loop, and Met42, which is located within the hydrophobic core of the enzyme. The carbon-deuterium bonds tare sensitive to their local protein environment and dihydrofolate reductase is electrostatically and dynamically heterogeneous; Escherichia coli [Thielges 2008]
- vapour diffusion technique at 18°C, two high-resolution structures of dihydrofolate reductase in its unliganded state, and in its ternary complex with the cofactor NADPH and the inhibitor, methotrexate; Thermotoga maritima [Dams 2000]
- wild type and mutant enzymes bound to trimethoprim and propargyl-linked inhibitors, hanging drop vapor diffusion method, using 22.5% (w/v) PEG 10000, 0.1 M MES, pH 6.75. Microseeding is used to obtain isolated crystals in 12% (w/v) PEG 10000 and 0.1 MES, pH 6.7; Bacillus anthracis [Beierlein 2010]
- wild-type and mutant L22R in ternary complex with methotrexate and NADPH, comparison with human anologues. Active site of mouse enzyme is larger than that of human enzyme; Mus musculus [Cody 2005a]
- wild-type and mutant L22R in ternary complex with methotrexate and NADPH, comparison with mouse anologues. Active site of mouse enzyme is larger than that of human enzyme; Homo sapiens [Cody 2005a]
- wild-type and pyrimethamine-resistant mutant S58R/S117N in complex with NADPH and inhibitors pyrimethamine or 6-ethyl-5-phenylpyrimidine-2,4-diamine; Plasmodium vivax [Kongsaeree 2005]
- wild-type enzyme or mutant F98Y in ternary complex with cofactor NADPH and inhibitors AR-101, AR-102, or iclaprim, hanging-drop vapour-diffusion technique at 24°C, mixing of 30 mg/ml protein with 5 mM NADPH and 0.3 mg/ml inhibitor in 25% PEG 3350, 200 mM NaCl, and 100 mM bis-tris, pH 5.5, X-ray diffraction structure determination and analysis at 2.1-2.5 A resolution; Staphylococcus aureus [Oefner 2009]

Cloning:
- a baculovirus system is established for the expression of this DHFR in Bombyx mori chrysalides. To isolate the expressed protein, whole infected pupae are homogenized; Homo sapiens [Chazarra 2010]
- a dihydrofolate reductase-like sequence, DHFRLS, is encoded on chromosome 4, orfs 3139757-3140178 and 413244-415704, phylogenetic analysis and tree, quantitative RT-PCR enzyme expression analysis. RT-qPCR analysis shows no evidence of expression of the DHFRLS in rat; Rattus norvegicus [Hughes 2015]
- a dihydrofolate reductase-like sequence, DHFRLS, is encoded on chromosome 9, orf 31567433:31568480, phylogenetic analysis and tree, quantitative RT-PCR enzyme expression analysis; Mus musculus [Hughes 2015]
- a variant (Xet-3) of dihydrofolate reductase from Escherichia coli constructed by introducing residues located at the Thermotoga maritima dihydrofolate reductase (TmDHFR) dimer interface is expressed in Escherichia coli BL21(DE3) cells; Escherichia coli [Guo 2013]
- amplification and DNA-sequencing of full length gene from DNA-library; Heliothis virescens [Walker 2000]
- cloning of gene encoding mutant R53M enzyme from methotrexate-resistant strain into an expression plasmid, expression in Escherichia coli; Leishmania major [Arrebola 1994]
- DNA-sequence analysis; Plasmodium vivax [Tahar 2001]
- expresion in Escherichia coli and CHO cell; Homo sapiens [Volpato 2007]
- expressed in Escherichia coli; Staphylococcus aureus, Escherichia coli, Shewanella violacea, Photobacterium profundum, Moritella yayanosii, Moritella japonica [Heaslet 2009, Batruch 2010, Murakami 2010]
- expressed in Escherichia coli as a His-tagged fusion protein; Staphylococcus aureus [Kao 2010]
- expressed in Escherichia coli BL21(DE3) cells; Trypanosoma brucei, Mycobacterium tuberculosis, Moritella profunda, Bombyx mori [Vanichtanankul 2011, Czekster 2011, Evans 2010, Wang 2012]
- expressed in Escherichia coli HB101 cells; Escherichia coli [Horiuchi 2010]
- expressed in Escherichia coli JM109 cells; Escherichia coli [Yokota 2010]
- expressed in Escherichia coli strain ER2566 bearing a deletion of the DHFR gene (folA) and thymidylate synthethase (thyA) as a His-tagged fusion protein; Streptococcus pneumoniae [Lee 2010]
- expressed in inclusion bodies in high yield in Escherichia coli under the control of the T7 promoter; Homo sapiens, Mycobacterium tuberculosis [White 2004]
- expression as His-tagged enzyme in Escherichia coli strain BL21(DE3); Bacillus anthracis [Beierlein 2009]
- expression in BL21 cell; Homo sapiens [Anderson 2007]
- expression in Escherichia coli; Candida albicans, Thermotoga maritima, Halalkalibacterium halodurans, Mus musculus, Plasmodium falciparum, Escherichia coli, Homo sapiens, Mycobacterium tuberculosis, Danio rerio, Mycobacterium avium, Toxoplasma gondii, Cryptosporidium hominis, Staphylococcus aureus [Baccanari 1989, Wilquet 1998, Redecke 2007, Cody 2008a, Japrung 2007, Feng 2008, El-Hamamsy 2007, Kao 2008, Boeck 2007, Fossati 2008, Pelphrey 2007, Groff 2009, Bolstad 2008, Dams 2000, Ribeiro 2019, BRENDA reference 764013, BRENDA reference 764628]
- expression in Escherichia coli BL21 (DE3) pLysS; Plasmodium falciparum [Chitnumsub 2004]
- expression in Escherichia coli including 13 amino acid loop; Brugia malayi, Wuchereria bancrofti [Tobias 2018]
- expression in Escherichia coli of wild-type and mutant enzymes; Plasmodium vivax [Tahar 2001]
- expression in Escherichia coli using the multicopy vector pBR322; Lacticaseibacillus casei [Davies 1982]
- expression in H-1299 cell; Homo sapiens [Maguire 2008]
- expression in Saccharomyces cerevisiae; Lausannevirus [Mueller 2017]
- expression of dhfr gene in Escherichia coli; Leishmania major [Nare 1997]
- expression of His-tagged enzyme in Escherichia coli; Pneumocystis carinii, Pneumocystis jirovecii [Cody 2009b]
- expression of His-tagged mutant V77A/I130M/I138V in Escherichia colii strain M15; Bacillus anthracis [Beierlein 2008]
- expression of wild-type and mutant enzymes in Escherichia coli; Plasmodium falciparum [Sirawaraporn 1997]
- expression of wild-type and mutant enzymes in Escherichia coli strain BL21 (AI); Staphylococcus aureus [Heaslet 2009]
- expression of wild-type and mutant enzymes in Escherichia coli strain BL21 (DE3); Homo sapiens [Gangjee 2009b]
- expression of wild-type and mutant enzymes in Escherichia coli strain BL21(DE3); Homo sapiens [Cody 2009b]
- folA gene, into multicopy vector pBR322, gene enrichment by Mu-mediated transposition; Escherichia coli [Rood 1980]
- gene DHFR, recombinant expression of His-tagged enzyme in Escherichia coli; Trypanosoma brucei brucei [Tassone 2021]
- gene dhfr-ts, DNA and amino acid sequence determination and analysis, a 1,548-bp open reading frame encoding a 58.8-kDa translated peptide containing DHFR and TS domains linked together in a single polypeptide chain, expression of the GST-tagged enzyme in Escherichia coli strain BL21(DE3) as soluble protein, expression as GFP-tagged enzyme in Babesia gibsoni cytoplasm; Babesia gibsoni [Aboge 2008]
- gene ptr2, recombinant overexpression of N-terminally His6-tagged enzyme in Escherichia coli; Trypanosoma cruzi [Labine 2020]
- gene Smdhfr, single-copy gene, recombinant expression of His-tagged enzyme in Escherichia coli strain BL21(DE3); Schistosoma mansoni [Serrao 2017]
- high expression rate of wild-type and mutants from expression vector pCOCK; Escherichia coli [Shaw 1999]
- human-derived gene is expressed in Escherichia coli; Pneumocystis carinii [Ma 2000]
- overexpression in Escherichia coli; Human gammaherpesvirus 8, Haloarcula japonica [Cinquina 2000, Miyashita 2015]
- overexpression in Escherichia coli, regulation by temperature-sensitive repressor of the promotor; Cricetulus griseus [Fan 1997]
- overexpression of hdrB gene in Escherichia coli; Haloferax volcanii [Ortenberg 2000]
- overexpression of His-tagged wild-type and mutant enzmyes in Escherichia coli strain BL21(DE3) as soluble proteins; Staphylococcus aureus [Frey 2009]
- overexpression of wild-type and mutant enzymes in Escherichia coli; Haloferax volcanii [Blecher 1993]
- phylogenetic analysis and tree, quantitative RT-PCR enzyme expression analysis; Homo sapiens [Hughes 2015]
- quantitative real-time PCR expression analysis of DHFR; Homo sapiens [Sanchez-del-Campo 2009]
- rat-derived gene is overexpressed in Escherichia coli; Pneumocystis carinii [Delves 1993]
- recombinant bifunctional enzyme DHFR-TS, DNA and amino acid sequence determination and analysis, recombinant expression of His-tagged enzyme in Escherichia coli strain M15(pREP4); Trypanosoma cruzi, Leishmania braziliensis, Leishmania panamensis [Osorio 2013]
- recombinant expression as His-tagged enzyme; Bacillus anthracis [Bourne 2009]
- recombinant expression of bifunctional Trypanosoma brucei DHFR-TS in form of a fusion protein incorporating Escherichia coli elongation factor Ts (Tsf), in Escherichia coli strain BL21 Star (DE3). The Tsf open reading frame is amplified by PCR from the genomic DNA of Eschrichia coli strain K12, cloning procedure overview. Expression constructs carrying a thymidylate synthase (TS) domain from Trypanosoma brucei, Leishmania major and Homo sapiens are expressed in a TS-deficient Escherichia coli strain (thyA-), while TbDHFR without thymidylate synthase is expressed in the parental thyA+ strain; Trypanosoma brucei [Gibson 2016]
- recombinant expression of C-terminally StrepII-tagged DHFR in Escherichia coli strain BL21(DE3)pLysS; Enterococcus faecalis [Bourne 2014]
- recombinant expression of His-tagged enzyme in Escherichia coli strain BL21(DE3); Klebsiella pneumoniae [Lamb 2014]
- recombinant expression of His-tagged wild-type and mutant enzymes in Escherichia coli Rosetta Gami B (DE3); Homo sapiens, Pneumocystis carinii [Cody 2013]
- recombinant expression of His-tagged wild-type enzyme in Escherichia coli Rosetta Gami B (DE3); Pneumocystis jirovecii [Cody 2013]
- recombinant expression of His-tagged wild-type mDHFR and modified mDHFR-43pEthF enzymes in Escherichia coli strain XL1-Blue; Mus musculus [Lim 2014]
- recombinant expression of the enzyme; Homo sapiens [Beierlein 2008]
- review; Mammalia [Hamlin 1990]
- sequence comparisons, recombinant expression of His6-tagged enzyme in Escherichia coli strain BL21(DE3); Brugia malayi [Perez-Abraham 2016]
- transformation of murine dihydrofolate reductase cDNA by a series of nested PCRs to reproduce the amino acid coding sequence for bovine DHFR, which differs from the murine sequence by 19 amino acids. Expression of the bovine dihydrofolate reductase cDNA in bacterial cells produces a stable recombinant protein with high enzymatic activity and kinetic properties similar to those previously reported for the native protein; Mus musculus, Bos taurus [Cody 2008b]

References:
[Kraut 1987] Kraut, J.; Matthews, D.A. Dihydrofolate reductase (1987), Biol. Macromol. and Assem. (Junak, F. , McPherson, eds. ), 3, 1-71.
[Hamlin 1990] Hamlin, J.L.; Ma, C. The mammalian dihydrofolate reductase locus (1990), Biochim. Biophys. Acta, 1087, 107-125.
[Roth 1983] Roth, B.; Bliss, E.; Beddell, C.R. Inhibitors of dihydrofolate reductase (1983), Top. Mol. Struct. Biol., 3, 363-393.
[Bolin 1982] Bolin, J.T.; Filman, D.J.; Matthews, D.A.; Hamlin, R.C.; Kraut, J. Crystal structures of Escherichia coli and Lactobacillus casei dihydrofolate reductase refined at 1.7 A resolution. I. General features and binding of methotrexate (1982), J. Biol. Chem., 257, 13650-13662.
[Baccanari 1989] Baccanari, D.P.; Tansik, R.L.; Joyner, S.S.; Fling, M.E.; Smith, P.L. Characterization of Candida albicans dihydrofolate reductase (1989), J. Biol. Chem., 264, 1100-1107.
[Davies 1982] Davies, R.W.; Gronenborn, A.M. Molecular cloning of the gene for dihydrofolate reductase from Lactobacillus casei (1982), Gene, 17, 229-233.
[Rood 1980] Rood, J.I.; Laird, A.J.; Williams, J.W. Cloning of the Escherichia coli K-12 dihydrofolate reductase gene following mu-mediated transposition (1980), Gene, 8, 255-265.
[Ma 2000] Ma, L.; Kovacs, J.A. Expression and characterization of recombinant human-derived Pneumocystis carinii dihydrofolate reductase (2000), Antimicrob. Agents Chemother., 44, 3092-3096.
[Fan 1997] Fan, Y.X.; Wang, B.; Jing, G.Z. Soluble expression in Escherichia coli, one-step purification, and characterization of Chinese hamster dihydrofolate reductase (1997), Protein Expr. Purif., 9, 246-252.
[Delves 1993] Delves, C.J.; Ballantine, S.P.; Tansik, R.L.; Baccanari, D.P.; Stammers, D.K. Refolding of recombinant Pneumocystis carinii dihydrofolate reductase and characterization of the enzyme (1993), Protein Expr. Purif., 4, 16-23.
[Ortenberg 2000] Ortenberg, R.; Rozenblatt-Rosen, O.; Mevarech, M. The extremely halophilic archaeon Haloferax volcanii has two very different dihydrofolate reductases (2000), Mol. Microbiol., 35, 1493-1505.
[Shaw 1999] Shaw, D.; Odom, J.D.; Dunlap, R.B. High expression and steady-state kinetic characterization of methionine site-directed mutants of Escherichia coli methionyl- and selenomethionyl-dihydrofolate reductase (1999), Biochim. Biophys. Acta, 1429, 401-410.
[Sirawaraporn 1997] Sirawaraporn, W.; Yongkiettrakul, S.; Sirawaraporn, R.; Yuthavong, Y.; Santi, D.V. Plasmodium falciparum: asparagine mutant at residue 108 of dihydrofolate reductase is an optimal antifolate-resistant single mutant (1997), Exp. Parasitol., 87, 245-252.
[Cinquina 2000] Cinquina, C.C.; Grogan, E.; Sun, R.; Lin, S.F.; Beardsley, G.P.; Miller, G. Dihydrofolate reductase from Kaposi's sarcoma-associated herpesvirus (2000), Virology, 268, 201-217.
[Tahar 2001] Tahar, R.; de Pecoulas, P.E.; Basco, L.K.; Chiadmi, M.; Mazabraud, A. Kinetic properties of dihydrofolate reductase from wild-type and mutant Plasmodium vivax expressed in Escherichia coli (2001), Mol. Biochem. Parasitol., 113, 241-249.
[Blecher 1993] Blecher, O.; Goldman, S.; Mevarech, M. High expression in Escherichia coli of the gene coding for dihydrofolate reductase of the extremely halophilic archaebacterium Haloferax volcanii. Reconstitution of the active enzyme and mutation studies (1993), Eur. J. Biochem., 216, 199-203.
[Walker 2000] Walker, V.K.; Tyshenko, M.G.; Kuiper, M.J.; Dargar, R.V.; Yuhas, D.A.; Cruickshank, P.A.; Chaguturu, R. Tobacco budworm dihydrofolate reductase is a promising target for insecticide discovery (2000), Eur. J. Biochem., 267, 394-402.
[Nare 1997] Nare, B.; Hardy, L.W.; Beverley, S.M. The roles of pteridine reductase 1 and dihydrofolate reductase-thymidylate synthase in pteridine metabolism in the protozoan parasite Leishmania major (1997), J. Biol. Chem., 272, 13883-13891.
[Arrebola 1994] Arrebola, R.; Olmo, A.; Reche, P.; Garvey, E.P.; Santi, D.V.; Ruiz-Perez, L.M.; Gonzalez-Pacanowska, D. Isolation and characterization of a mutant dihydrofolate reductase-thymidylate synthase from methotrexate-resistant Leishmania cells (1994), J. Biol. Chem., 269, 10590-10596.
[Wilquet 1998] Wilquet, V.; Gaspar, J.A.; van de Lande, M.; van de Casteele, M.; Legrain, C.; Meiering, E.M.; Glansdorff, N. Purification and characterization of recombinant Thermotoga maritima dihydrofolate reductase (1998), Eur. J. Biochem., 255, 628-637.
[Chitnumsub 2004] Chitnumsub, P.; Yuvaniyama, J.; Vanichtanankul, J.; Kamchonwongpaisan, S.; Walkinshaw, M.D.; Yuthavong, Y. Characterization, crystallization and preliminary X-ray analysis of bifunctional dihydrofolate reductase-thymidylate synthase from Plasmodium falciparum (2004), Acta Crystallogr. Sect. D, 60, 780-783.
[White 2004] White, E.L.; Ross, L.J.; Cunningham, A.; Escuyer, V. Cloning, expression, and characterization of Mycobacterium tuberculosis dihydrofolate reductase (2004), FEMS Microbiol. Lett., 232, 101-105.
[Cody 2005a] Cody, V.; Luft, J.R.; Pangborn, W. Understanding the role of Leu22 variants in methotrexate resistance: comparison of wild-type and Leu22Arg variant mouse and human dihydrofolate reductase ternary crystal complexes with methotrexate and NADPH (2005), Acta crystallogr. Sect. D, 61, 147-155.
[Redecke 2007] Redecke, L.; Brehm, M.A.; Bredehorst, R. Cloning and characterization of dihydrofolate reductase from a facultative alkaliphilic and halotolerant bacillus strain (2007), Extremophiles, 11, 75-83.
[Kongsaeree 2005] Kongsaeree, P.; Khongsuk, P.; Leartsakulpanich, U.; Chitnumsub, P.; Tarnchompoo, B.; Walkinshaw, M.D.; Yuthavong, Y. Crystal structure of dihydrofolate reductase from Plasmodium vivax: pyrimethamine displacement linked with mutation-induced resistance (2005), Proc. Natl. Acad. Sci. USA, 102, 13046-13051.
[McElheny 2005] McElheny, D.; Schnell, J.R.; Lansing, J.C.; Dyson, H.J.; Wright, P.E. Defining the role of active-site loop fluctuations in dihydrofolate reductase catalysis (2005), Proc. Natl. Acad. Sci. USA, 102, 5032-5037.
[Cody 2008a] Cody, V.; Pace, J.; Rosowsky, A. Structural analysis of a holoenzyme complex of mouse dihydrofolate reductase with NADPH and a ternary complex with the potent and selective inhibitor 2,4-diamino-6-(2-hydroxydibenz[b,f]azepin-5-yl)methylpteridine (2008), Acta Crystallogr. Sect. D, 64, 977-984.
[Japrung 2007] Japrung, D.; Leartsakulpanich, U.; Chusacultanachai, S.; Yuthavong, Y. Conflicting requirements of Plasmodium falciparum dihydrofolate reductase mutations conferring resistance to pyrimethamine-WR99210 combination (2007), Antimicrob. Agents Chemother., 51, 4356-4360.
[Krahn 2007] Krahn, J.M.; Jackson, M.R.; DeRose, E.F.; Howell, E.E.; London, R.E. Crystal structure of a type II dihydrofolate reductase catalytic ternary complex (2007), Biochemistry, 46, 14878-14888.
[Feng 2008] Feng, J.; Goswami, S.; Howell, E.E. R67, the other dihydrofolate reductase: rational design of an alternate active site configuration (2008), Biochemistry, 47, 555-565.
[El-Hamamsy 2007] El-Hamamsy, M.H.; Smith, A.W.; Thompson, A.S.; Threadgill, M.D. Structure-based design, synthesis and preliminary evaluation of selective inhibitors of dihydrofolate reductase from Mycobacterium tuberculosis (2007), Bioorg. Med. Chem., 15, 4552-4576.
[Maguire 2008] Maguire, M.; Nield, P.C.; Devling, T.; Jenkins, R.E.; Park, B.K.; Polanski, R.; Vlatkovic, N.; Boyd, M.T. MDM2 regulates dihydrofolate reductase activity through monoubiquitination (2008), Cancer Res., 68, 3232-3242.
[Anderson 2007] Anderson, D.D.; Woeller, C.F.; Stover, P.J. Small ubiquitin-like modifier-1 (SUMO-1) modification of thymidylate synthase and dihydrofolate reductase (2007), Clin. Chem. Lab. Med., 45, 1760-1763.
[Kao 2008] Kao, T.T.; Wang, K.C.; Chang, W.N.; Lin, C.Y.; Chen, B.H.; Wu, H.L.; Shi, G.Y.; Tsai, J.N.; Fu, T.F. Characterization and comparative studies of zebrafish and human recombinant dihydrofolate reductases-inhibition by folic acid and polyphenols (2008), Drug Metab. Dispos., 36, 508-516.
[Boeck 2007] Boeck, R.A.; Soulages, J.L.; Barrow, W.W. Substrate and inhibitor specificity of Mycobacterium avium dihydrofolate reductase (2007), FEBS J., 274, 3286-3298.
[Thielges 2008] Thielges, M.C.; Case, D.A.; Romesberg, F.E. Carbon-deuterium bonds as probes of dihydrofolate reductase (2008), J. Am. Chem. Soc., 130, 6597-6603.
[Fossati 2008] Fossati, E.; Volpato, J.P.; Poulin, L.; Guerrero, V.; Dugas, D.A.; Pelletier, J.N. 2-tier bacterial and in vitro selection of active and methotrexate-resistant variants of human dihydrofolate reductase (2008), J. Biomol. Screen., 13, 504-514.
[Pelphrey 2007] Pelphrey, P.M.; Popov, V.M.; Joska, T.M.; Beierlein, J.M.; Bolstad, E.S.; Fillingham, Y.A.; Wright, D.L.; Anderson, A.C. Highly efficient ligands for dihydrofolate reductase from Cryptosporidium hominis and Toxoplasma gondii inspired by structural analysis (2007), J. Med. Chem., 50, 940-950.
[Volpato 2007] Volpato, J.P.; Fossati, E.; Pelletier, J.N. Increasing methotrexate resistance by combination of active-site mutations in human dihydrofolate reductase (2007), J. Mol. Biol., 373, 599-611.
[Cody 2008b] Cody, V.; Mao, Q.; Queener, S.F. Recombinant bovine dihydrofolate reductase produced by mutagenesis and nested PCR of murine dihydrofolate reductase cDNA (2008), Protein Expr. Purif., 62, 104-110.
[Divya 2007] Divya, N.; Grifith, E.; Narayana, N. Structure of the Q67H mutant of R67 dihydrofolate reductase-NADP+ complex reveals a novel cofactor binding mode (2007), Protein Sci., 16, 1063-1068.
[Schormann 2008] Schormann, N.; Senkovich, O.; Walker, K.; Wright, D.L.; Anderson, A.C.; Rosowsky, A.; Ananthan, S.; Shinkre, B.; Velu, S.; Chattopadhyay, D. Structure-based approach to pharmacophore identification, in silico screening, and three-dimensional quantitative structure-activity relationship studies for inhibitors of Trypanosoma cruzi dihydrofolate reductase function (2008), Proteins, 73, 889-901.
[Aboge 2008] Aboge, G.O.; Jia, H.; Terkawi, M.A.; Goo, Y.K.; Nishikawa, Y.; Sunaga, F.; Namikawa, K.; Tsuji, N.; Igarashi, I.; Suzuki, H.; Fujisaki, K.; Xuan, X. Cloning, expression and characterization of Babesia gibsoni dihydrofolate reductase-thymidylate synthase: inhibitory effect of antifolates on its catalytic activity and the parasite proliferation (2008), Antimicrob. Agents Chemother., 52, 4072-4080.
[Oefner 2009] Oefner, C.; Parisi, S.; Schulz, H.; Lociuro, S.; Dale, G.E. Inhibitory properties and X-ray crystallographic study of the binding of AR-101, AR-102 and iclaprim in ternary complexes with NADPH and dihydrofolate reductase from Staphylococcus aureus (2009), Acta Crystallogr. Sect. D, 65, 751-757.
[Groff 2009] Groff, D.; Thielges, M.C.; Cellitti, S.; Schultz, P.G.; Romesberg, F.E. Efforts toward the direct experimental characterization of enzyme microenvironments: tyrosine100 in dihydrofolate reductase (2009), Angew. Chem. Int. Ed. Engl., 48, 3478-3481.
[Bourne 2009] Bourne, C.R.; Bunce, R.A.; Bourne, P.C.; Berlin, K.D.; Barrow, E.W.; Barrow, W.W. Crystal structure of Bacillus anthracis dihydrofolate reductase with the dihydrophthalazine-based trimethoprim derivative RAB1 provides a structural explanation of potency and selectivity (2009), Antimicrob. Agents Chemother., 53, 3065-3073.
[Cody 2009b] Cody, V.; Pace, J.; Makin, J.; Piraino, J.; Queener, S.F.; Rosowsky, A. Correlations of inhibitor kinetics for Pneumocystis jirovecii and human dihydrofolate reductase with structural data for human active site mutant enzyme complexes (dagger) (double dagger) (2009), Biochemistry, 48, 1702-1711.
[Beierlein 2009] Beierlein, J.M.; Deshmukh, L.; Frey, K.M.; Vinogradova, O.; Anderson, A.C. The solution structure of Bacillus anthracis dihydrofolate reductase yields insight into the analysis of structure-activity relationships for novel inhibitors (2009), Biochemistry, 48, 4100-4108.
[Bolstad 2008] Bolstad, D.B.; Bolstad, E.S.; Frey, K.M.; Wright, D.L.; Anderson, A.C. Structure-based approach to the development of potent and selective inhibitors of dihydrofolate reductase from Cryptosporidium (2008), J. Med. Chem., 51, 6839-6852.
[Beierlein 2008] Beierlein, J.M.; Frey, K.M.; Bolstad, D.B.; Pelphrey, P.M.; Joska, T.M.; Smith, A.E.; Priestley, N.D.; Wright, D.L.; Anderson, A.C. Synthetic and crystallographic studies of a new inhibitor series targeting Bacillus anthracis dihydrofolate reductase (2008), J. Med. Chem., 51, 7532-7540.
[Gangjee 2009b] Gangjee, A.; Li, W.; Kisliuk, R.L.; Cody, V.; Pace, J.; Piraino, J.; Makin, J. Design, synthesis, and X-ray crystal structure of classical and nonclassical 2-amino-4-oxo-5-substituted-6-ethylthieno[2,3-d]pyrimidines as dual thymidylate synthase and dihydrofolate reductase inhibitors and as potential antitumor agents (2009), J. Med. Chem., 52, 4892-4902.
[Frey 2009] Frey, K.M.; Liu, J.; Lombardo, M.N.; Bolstad, D.B.; Wright, D.L.; Anderson, A.C. Crystal structures of wild-type and mutant methicillin-resistant Staphylococcus aureus dihydrofolate reductase reveal an alternate conformation of NADPH that may be linked to trimethoprim resistance (2009), J. Mol. Biol., 387, 1298-1308.
[Sanchez-del-Campo 2009] Sanchez-del-Campo, L.; Tarraga, A.; Montenegro, M.F.; Cabezas-Herrera, J.; Rodriguez-Lopez, J.N. Melanoma activation of 3-o-(3,4,5-trimethoxybenzoyl)-(-)-epicatechin to a potent irreversible inhibitor of dihydrofolate reductase (2009), Mol. Pharm., 6, 883-894.
[Heaslet 2009] Heaslet, H.; Harris, M.; Fahnoe, K.; Sarver, R.; Putz, H.; Chang, J.; Subramanyam, C.; Barreiro, G.; Miller, J. Structural comparison of chromosomal and exogenous dihydrofolate reductase from Staphylococcus aureus in complex with the potent inhibitor trimethoprim (2009), Proteins, 76, 706-717.
[Chazarra 2010] Chazarra, S.; Aznar-Cervantes, S.; Sanchez-del-Campo, L.; Cabezas-Herrera, J.; Xiaofeng, W.; Cenis, J.L.; Rodriguez-Lopez, J.N. Purification and kinetic properties of human recombinant dihydrofolate reductase produced in Bombyx mori chrysalides (2010), Appl. Biochem. Biotechnol., 162, 1834-1846.
[Lee 2010] Lee, J.; Yennawar, N.H.; Gam, J.; Benkovic, S.J. Kinetic and structural characterization of dihydrofolate reductase from Streptococcus pneumoniae (2010), Biochemistry, 49, 195-206.
[Batruch 2010] Batruch, I.; Javasky, E.; Brown, E.D.; Organ, M.G.; Johnson, P.E. Thermodynamic and NMR analysis of inhibitor binding to dihydrofolate reductase (2010), Bioorg. Med. Chem., 18, 8485-8492.
[Kao 2010] Kao, T.T.; Tu, H.C.; Chang, W.N.; Chen, B.H.; Shi, Y.Y.; Chang, T.C.; Fu, T.F. Grape seed extract inhibits the growth and pathogenicity of Staphylococcus aureus by interfering with dihydrofolate reductase activity and folate-mediated one-carbon metabolism (2010), Int. J. Food Microbiol., 141, 17-27.
[Murakami 2010] Murakami, C.; Ohmae, E.; Tate, S.; Gekko, K.; Nakasone, K.; Kato, C. Cloning and characterization of dihydrofolate reductases from deep-sea bacteria (2010), J. Biochem., 147, 591-599.
[Vanichtanankul 2011] Vanichtanankul, J.; Taweechai, S.; Yuvaniyama, J.; Vilaivan, T.; Chitnumsub, P.; Kamchonwongpaisan, S.; Yuthavong, Y. Trypanosomal dihydrofolate reductase reveals natural antifolate resistance (2011), ACS Chem. Biol., 6, 905-911.
[Yokota 2010] Yokota, A.; Takahashi, H.; Takenawa, T.; Arai, M. Probing the roles of conserved arginine-44 of Escherichia coli dihydrofolate reductase in its function and stability by systematic sequence perturbation analysis (2010), Biochem. Biophys. Res. Commun., 391, 1703-1707.
[Czekster 2011] Czekster, C.M.; Vandemeulebroucke, A.; Blanchard, J.S. Kinetic and chemical mechanism of the dihydrofolate reductase from Mycobacterium tuberculosis (2011), Biochemistry, 50, 367-375.
[Horiuchi 2010] Horiuchi, Y.; Ohmae, E.; Tate, S.; Gekko, K. Coupling effects of distal loops on structural stability and enzymatic activity of Escherichia coli dihydrofolate reductase revealed by deletion mutants (2010), Biochim. Biophys. Acta, 1804, 846-855.
[Evans 2010] Evans, R.M.; Behiry, E.M.; Tey, L.H.; Guo, J.; Loveridge, E.J.; Allemann, R.K. Catalysis by dihydrofolate reductase from the psychropiezophile Moritella profunda (2010), ChemBioChem, 11, 2010-2017.
[Beierlein 2010] Beierlein, J.M.; Karri, N.G.; Anderson, A.C. Targeted mutations of Bacillus anthracis dihydrofolate reductase condense complex structure-activity relationships (2010), J. Med. Chem., 53, 7327-7336.
[Wang 2012] Wang, W.; Gao, J.; Wang, J.; Liu, C.; Meng, Y. Cloning, expression and enzymatic properties analysis of dihydrofolate reductase gene from the silkworm, Bombyx mori (2012), Mol. Biol. Rep., 39, 10285-10291.
[Pieper 1998] Pieper, U.; Kapadia, G.; Mevarech, M.; Herzberg, O. Structural features of halophilicity derived from the crystal structure of dihydrofolate reductase from the Dead Sea halophilic archaeon, Haloferax volcanii (1998), Structure, 6, 75-88.
[Miyashita 2015] Miyashita, Y.; Ohmae, E.; Nakasone, K.; Katayanagi, K. Effects of salt on the structure, stability, and function of a halophilic dihydrofolate reductase from a hyperhalophilic archaeon, Haloarcula japonica strain TR-1 (2015), Extremophiles, 19, 479-493.
[Serrao 2017] Serrao, V.; Romanello, L.; Cassago, A.; de Souza, J.; Cheleski, J.; DeMarco, R.; Brandao-Neto, J.; Pereira, H. Structure and kinetics assays of recombinant Schistosoma mansoni dihydrofolate reductase (2017), Acta Trop., 170, 190-196 .
[Cody 2013] Cody, V.; Pace, J.; Queener, S.; Adair, O.; Gangjee, A. Kinetic and structural analysis for potent antifolate inhibition of Pneumocystis jirovecii, Pneumocystis carinii, and human dihydrofolate reductases and their active-site variants (2013), Antimicrob. Agents Chemother., 57, 2669-2677 .
[Lamb 2014] Lamb, K.M.; Lombardo, M.N.; Alverson, J.; Priestley, N.D.; Wright, D.L.; Anderson, A.C. Crystal structures of Klebsiella pneumoniae dihydrofolate reductase bound to propargyl-linked antifolates reveal features for potency and selectivity (2014), Antimicrob. Agents Chemother., 58, 7484-7491 .
[Bourne 2014] Bourne, C.; Wakeham, N.; Webb, N.; Nammalwar, B.; Bunce, R.; Berlin, K.; Barrow, W. The structure and competitive substrate inhibition of dihydrofolate reductase from Enterococcus faecalis reveal restrictions to cofactor docking (2014), Biochemistry, 53, 1228-1238 .
[Osorio 2013] Osorio, E.; Aguilera, C.; Naranjo, N.; Mari­n, M.; Muskus, C. Biochemical characterization of the bifunctional enzyme dihydrofolate reductase-thymidylate synthase from Leishmania (Viannia) and its evaluation as a drug target (2013), Biomedica, 33, 393-401 .
[Hughes 2015] Hughes, L.; Carton, R.; Minguzzi, S.; McEntee, G.; Deinum, E.E.; OConnell, M.J.; Parle-McDermott, A. An active second dihydrofolate reductase enzyme is not a feature of rat and mouse, but they do have activity in their mitochondria (2015), FEBS Lett., 589, 1855-1862 .
[Gibson 2016] Gibson, M.W.; Dewar, S.; Ong, H.B.; Sienkiewicz, N.; Fairlamb, A.H. Trypanosoma brucei DHFR-TS revisited characterisation of a bifunctional and highly unstable recombinant dihydrofolate reductase-thymidylate synthase (2016), PLoS Negl. Trop. Dis., 10, e0004714 .
[Lim 2014] Lim, S.I.; Mizuta, Y.; Takasu, A.; Kim, Y.H.; Kwon, I. Site-specific bioconjugation of a murine dihydrofolate reductase enzyme by copper(I)-catalyzed azide-alkyne cycloaddition with retained activity (2014), PLoS ONE, 9, e98403 .
[Perez-Abraham 2016] Perez-Abraham, R.; Sanchez, K.; Alfonso, M.; Gubler, U.; Siekierka, J.; Goodey, N. Expression, purification and enzymatic characterization of Brugia malayi dihydrofolate reductase (2016), Protein Expr. Purif., 128, 81-85 .
[Guo 2013] Guo, J.; Loveridge, E.J.; Luk, L.Y.; Allemann, R.K. Effect of dimerization on dihydrofolate reductase catalysis (2013), Biochemistry, 52, 3881-3887 .
[Dams 2000] Dams, T.; Auerbach, G.; Bader, G.; Jacob, U.; Ploom, T.; Huber, R.; Jaenicke, R. The crystal structure of dihydrofolate reductase from Thermotoga maritima Molecular features of thermostability (2000), J. Mol. Biol., 297, 659-672 .
[Ribeiro 2019] Ribeiro, J.; Chavez-Pacheco, S.; De Oliveira, G.; Dos Santos Silva, C.; Giudice, J.; Libreros-Zuniga, G.; Dias, M. Crystal structures of the closed form of Mycobacterium tuberculosis dihydrofolate reductase in complex with dihydrofolate and antifolates (2019), Acta Crystallogr. D Struct. Biol., 75, 682-693 .
[Mueller 2017] Mueller, L.; Hauser, P.; Gauye, F.; Greub, G. Lausannevirus encodes a functional dihydrofolate reductase susceptible to proguanil (2017), Antimicrob. Agents Chemother., 61, e02573 .
[BRENDA reference 764013] BRENDA reference 764013 
[BRENDA reference 764628] BRENDA reference 764628 
[Labine 2020] Labine, M.; DePledge, L.; Feirer, N.; Greenwich, J.; Fuqua, C.; Allen, K. Enzymatic and mutational analysis of the PruA pteridine reductase required for pterin-dependent control of biofilm formation in Agrobacterium tumefaciens (2020), J. Bacteriol., 202, e00098-20 .
[Babu 2021] Babu, C.S.; Lim, C. Influence of solution ionic strength on the stabilities of M20 loop conformations in apo E. coli dihydrofolate reductase (2021), J. Chem. Phys., 154, 195103 .
[Tassone 2021] Tassone, G.; Landi, G.; Linciano, P.; Francesconi, V.; Tonelli, M.; Tagliazucchi, L.; Costi, M.P.; Mangani, S.; Pozzi, C. Evidence of pyrimethamine and cycloguanil analogues as dual inhibitors of Trypanosoma brucei pteridine reductase and dihydrofolate reductase (2021), Pharmaceuticals, 14, 636 .
[Tobias 2018] Tobias, A.M.; Toska, D.; Lange, K.; Eck, T.; Bhat, R.; Janson, C.A.; Rotella, D.P.; Gubler, U.; Goodey, N.M. Expression, purification, and inhibition profile of dihydrofolate reductase from the filarial nematode Wuchereria bancrofti (2018), PLoS ONE, 13, e0197173 .